Anti-inflammatory effects of increased global SUMOylation in the intestine
SUMOylation Connects Cell Stress Responses and Inflammatory Control: Lessons From the Gut as a Model Organ. Jörn Karhausen, et al. Front Immunol. 2021;12:646633. PMC7933481, F1

Potential anti-inflammatory effects of increased global SUMOylation in the intestine. Reported effects of SUMOylation on major inflammatory pathways and effectors are summarized on the left. For detailed reviews on SUMO-dependent regulation of the interferon or the NFκB pathway, we refer to excellent recent works (, ). Modulated expression of inflammatory mediators was reported in the intestines (, ). The right panel highlights cellular targets of SUMOylation and the potential effects of increased global SUMOylation in controlling exaggerated inflammation. IFN, interferon; PMN, polymorphonuclear leukocytes; MΦ, Macrophage; Treg, regulatory T cell; DC, dendritic cell.

Candidate Homo sapiens genes, from OCR of the figure and alias matching: NLRP3, IL17A, CCL5, CCL11, CCL20, IL27, CXCL9, CXCL12, IL6, CXCL16, IL22
Candidate Mus musculus genes, from OCR of the figure and alias matching: Nlrp3, Il17a, Ccl5, Ccl11, Ccl20, Il27, Cxcl9, Cxcl12, Il6, Cxcl16, Il22
